Biosynthesis of gliotoxin, bisdethiobis(methylthio)gliotoxin in Aspergillus fumigatus Af293

Organism: Aspergillus fumigatus Af293 (NCBI taxon 330879)
Biosynthetic class: NRPS, Type I
Locus: AAHF01000006.1, positions 1028363-1054627. Evidence linking the locus to the compound: Knock-out studies; Enzymatic assays; Heterologous expression; Gene expression correlated with compound production
Annotation: completeness complete, quality questionable, entry retired (Entry is spread over multiple contigs).

The gli cluster contains an additional experimentally verified gene (gliH; EAL88826) which is essential for gliotoxin biosynthesis (Schrettl et al. 2010- PMID 20548963). gliH occurs after gliT in the gli cluster.\n\nBismethylgliotoxin is also formed via the action of the gli cluster, plus one additional gene on chromosome 2 (gliotoxin bis-thiomethyltransferase; AFUA_2g11120; Dolan et al. 2014; PMID 25126990).

Compounds
- gliotoxin: C13H14N2O4S2, 326.0395 Da; SMILES CN1C(=O)[C@]23CC4=CC=C[C@H](O)[C@@H]4N2C(=O)[C@@]1(CO)SS3; bioactivity: antibacterial, antifungal, antioxidant, cytotoxic, inhibitor; database ids npatlas:NPA017485, pubchem:6223
- bisdethiobis(methylthio)gliotoxin: also called bismethylgliotoxin; C15H20N2O4S2, 356.0864 Da; SMILES CN1C(=O)[C@@]2(CC3=CC=C[C@@H]([C@H]3N2C(=O)[C@@]1(CO)SC)O)SC; bioactivity: inhibitor; database ids pubchem:194564, pubchem:135171858

Assembly line
Module 0 on AAW03307.1 (NRPS type1): adenylation selecting phenylalanine [Activity assay]
Module 1 on AAW03307.1 (NRPS type1): condensation (DCL) - adenylation selecting serine [Activity assay]

Genes, in cluster order
- AFUA_6G09630 (EAL88814.1): C6 finger domain protein GliZ
- AFUA_6G09640 (EAL88815.1): aminotransferase GliI. predicted role: biosynthetic, additional; domain order Aminotran_1_2
- AFUA_6G09650 (EAL88816.2): membrane dipeptidase GliJ. EC 3.4.13.19
- AFUA_6G09660 (EAL88817.1): nonribosomal peptide synthase GliP. predicted role: biosynthetic; domain order AMP-binding - PCP - Condensation_DCL - AMP-binding - PCP - Condensation_LCL - ACP; EC 6.3.2.-
- AFUA_6G09670 (EAL88818.2): cytochrome P450 oxidoreductase GliC. predicted role: biosynthetic, additional; domains p450; EC 1.14.-.-
- AFUA_6G09680 (EAL88819.2): O-methyltransferase GliM. predicted role: biosynthetic, additional
- AFUA_6G09690 (EAL88820.2): glutathione S-transferase GliG. predicted role: biosynthetic, additional; domains GST_N_3, GST_C; EC 2.5.1.18
- AFUA_6G09700 (EAL88821.2): gliotoxin biosynthesis protein GliK
- AFUA_6G09710 (EAL88822.1): MFS gliotoxin efflux transporter GliA. predicted role: transport
- AFUA_6G09720 (EAL88823.1): methyltransferase GliN
- AFUA_6G09730 (EAL88824.1): cytochrome P450 oxidoreductase GliF. predicted role: biosynthetic, additional; domains p450
- AFUA_6G09740 (EAL88825.1): thioredoxin reductase GliT. predicted role: biosynthetic, additional; EC 1.-.-.-
- gliH (AFUA_6G09745, EAL88826.2): GliH
- gtmA (AFUA_2G11120): gliotoxin thiomethyltransferase GtmA
- gliP (AAW03307): Two module non-ribosomal peptide synthetase. Core ETP biosynthesis. GliP
- gliC (AAW03306): GliC
- gliG (AAW03304): glutathione S-transferase GliG
- gliK (AAW03303): hypothetical protein GliK
- gliJ (AAW03308): GliJ
- gliI (AAW03309): GliI
- gliF (AAW03300): putative cytochrome P450 monooxygenase GliF
- gliN (AAW03301): N-methyltransferase GliN
- gliT (AAW03299): gliotoxin reductase activity
- gliZ (AAW03310): GAL4-like Zn2Cys6 binuclear transcription factor
- gliA (AAW03302): Major facilitator type transporter
- gliM (AAW03305): O-methyltransferase

References: PMID 24847038, PMID 25126990, PMID 25311525, PMID 25062268, PMID 24039048, PMID 22936680, PMID 21749092, PMID 21513890, PMID 20548963, PMID 20593880, PMID 18199036, PMID 17601876, PMID 17154540, PMID 16956378, PMID 16757745, PMID 15979823, PMID 22094977, PMID 32667960